Interconnections Between Autophagy and Integrin-Mediated Cell Adhesion
The Interconnections Between Autophagy and Integrin-Mediated Cell Adhesion. Ariadne Vlahakis, et al. J Mol Biol. ;429(4):515-530. PMC5276719, F2

Top: The BH3-only Bcl-2 proteins Bim and Bmf mediate anoikis by activating the intrinsic mitochondrial apoptosis pathway. In attached cells, intact integrin-mediated adhesions and active EGFR signaling repress these apoptotic pathway activators by multiple mechanisms. First, ERK1/2 signaling downstream of EGFR inhibits anoikis by downregulating the transcription of Bim and Bmf. Second, ERK phosphorylation promotes the proteasomal degradation of Bim, as well as promotes the sequestration of phosphorylated-Bim at microtubules. Remarkably, Bim binding to microtubules and the localization of Bmf to actin both function in the upstream regulation of autophagy via inhibiting the critical autophagy regulator, Beclin-1 (ATG6), hence suppressing autophagosome formation. Bottom: The loss of integrin-mediated adhesion attenuates EGFR signaling and destabilizes cytoskeletal-focal adhesion associations. As a result, the mRNA expression of Bim and Bmf is increased and the associations of Bim and Bmf with the cytoskeleton are lost. The subsequent recruitment of Bim and Bmf to mitochondria triggers the intrinsic apoptotic cascade, including BAX/BAK mediated cytochrome c release and caspase activation, leading to anoikis. At the same time, upon disassociation from Bim and Bmf, free Beclin1 promotes autophagy following ECM detachment. These opposing effects of Bim and Bmf on both autophagy and apoptosis likely dictate cell fate in ECM detached cells.

Candidate Homo sapiens genes, from OCR of the figure and alias matching: EGFR, BMF, BAX, SRC, AMBRA1
